4,4'-Methylenebis(2,6-di-tert-butylphenol)
KEGG compound C14287

Properties:
- Formula: C29H44O2
- Exact mass: 424.3341
- Mol weight: 424.6585

Cross-references:
- CAS: 118-82-1
- PubChem: 17395287
- ChEBI: 34369
- NIKKAJI: J39.600A
